Heme and protoporphyrin IX biosynthetic pathway
Mitochondrial transcription factor A induces the declined mitochondrial biogenesis correlative with depigmentation of brown eggshell in aged laying hens. Ming-Yuan Lu, et al. Poult Sci. 2021 Mar;100(3):100811. PMC7936150, F6

The heme and protoporphyrin IX biosynthetic pathway. Abbreviations: ABCB6, ABCB7 and ABCG2, ATP-binding cassette transporter B6, B7 and G2; ALA, δ-aminolevulinic acid; ALAD, δ-aminolevulinic acid dehydratase; ALAS1, δ-aminolevulinic acid synthase; Copor-p III, coproporphyrinogen III; CPOX, coproporphyrinogen oxidase; FECH, ferrochelatase; FLVCR1a and FLVCR1b, feline leukemia virus subgroup C cellular receptor1 a and b; HMB, hydroxymethybilane; PBG, porphobilinogen; PGBD, porphobilinogen deaminase; Pp IX, protoporphyrin IX; SLC25A5, solute carrier family 25 member 5; TSPO, translocator protein; UROD, uroporphyrinogen decarboxylase; Uro-p III, uroporphyrinogen III; UROS, uroporphyrinogen synthase.

Possible Homo sapiens genes, matched automatically to the figure's text: FECH, ABCB7, ALAD, UROS, ABCB6, SLC25A5, UROD
